Pathway figure: Recent Progress in Research on Mechanisms of Action of Natural Products against Alzheimer’s Disease: Dietary Plant Polyphenols
Paper: Recent Progress in Research on Mechanisms of Action of Natural Products against Alzheimer’s Disease: Dietary Plant Polyphenols. Yi Wang, et al. Int J Mol Sci. 2022 Nov;23(22):13886. PMC9695301, F3
Text mining of the figure suggests these Homo sapiens genes: TLR4, CCR2, IL1B

Caption: Regulatory roles of polyphenols in the context of neuroinflammation: polyphenols inhibit the activation of astrocytes and transformation of microglia to pro-inflammatory phenotypes in the brain by inhibiting NF-κB pathway, reduce the secretion of inflammatory factors, improve the inflammatory environment in the brain and affect the phagocytosis of monocytes/ macrophages, to eventually alleviate AD symptoms. LPS, lipopolysaccharide; NF-κB, tumor necrosis factor-α; TLR4, Toll-like receptor 4; IL-6, interleukin-6; IL-1β, interleukin-1β; TNF-α, tumor necrosis factor-α; iNOS, inducible nitric oxide synthase.
